Curated chemical-gene interactions, Comparative Toxicogenomics Database (part 5 of 20)
Organism: Homo sapiens

- the compound promotes the reaction [RORA protein binds to CYSTM1 gene] (PMID 28238834)
- the compound promotes the reaction [RORA protein binds to CYTH1 gene] (PMID 28238834)
- the compound promotes the reaction [RORA protein binds to CYTH4 gene] (PMID 28238834)
- the compound promotes the reaction [RORA protein binds to CYTIP gene] (PMID 28238834)
- the compound promotes the reaction [RORA protein binds to D2HGDH gene] (PMID 28238834)
- the compound promotes the reaction [RORA protein binds to DAB1 gene] (PMID 28238834)
- the compound promotes the reaction [RORA protein binds to DACT1 gene] (PMID 28238834)
- the compound promotes the reaction [RORA protein binds to DAOA-AS1 gene] (PMID 28238834)
- the compound promotes the reaction [RORA protein binds to DAP3 gene] (PMID 28238834)
- the compound promotes the reaction [RORA protein binds to DAPP1 gene] (PMID 28238834)
- the compound promotes the reaction [RORA protein binds to DARS2 gene] (PMID 28238834)
- the compound promotes the reaction [RORA protein binds to DAZ2 gene] (PMID 28238834)
- the compound promotes the reaction [RORA protein binds to DAZ3 gene] (PMID 28238834)
- the compound promotes the reaction [RORA protein binds to DAZ4 gene] (PMID 28238834)
- the compound promotes the reaction [RORA protein binds to DBF4B gene] (PMID 28238834)
- the compound promotes the reaction [RORA protein binds to DCAF11 gene] (PMID 28238834)
- the compound promotes the reaction [RORA protein binds to DCAF13 gene] (PMID 28238834)
- the compound promotes the reaction [RORA protein binds to DCAF4L2 gene] (PMID 28238834)
- the compound promotes the reaction [RORA protein binds to DCAF8 gene] (PMID 28238834)
- the compound promotes the reaction [RORA protein binds to DCAF8L1 gene] (PMID 28238834)
- the compound promotes the reaction [RORA protein binds to DCC gene] (PMID 28238834)
- the compound promotes the reaction [RORA protein binds to DCD gene] (PMID 28238834)
- the compound promotes the reaction [RORA protein binds to DCHS2 gene] (PMID 28238834)
- the compound promotes the reaction [RORA protein binds to DCLK1 gene] (PMID 28238834)
- the compound promotes the reaction [RORA protein binds to DCLK2 gene] (PMID 28238834)
- the compound promotes the reaction [RORA protein binds to DCLK3 gene] (PMID 28238834)
- the compound promotes the reaction [RORA protein binds to DCLRE1A gene] (PMID 28238834)
- the compound promotes the reaction [RORA protein binds to DCLRE1B gene] (PMID 28238834)
- the compound promotes the reaction [RORA protein binds to DCN gene] (PMID 28238834)
- the compound promotes the reaction [RORA protein binds to DCP2 gene] (PMID 28238834)
- the compound promotes the reaction [RORA protein binds to DCST2 gene] (PMID 28238834)
- the compound promotes the reaction [RORA protein binds to DCSTAMP gene] (PMID 28238834)
- the compound promotes the reaction [RORA protein binds to DCT gene] (PMID 28238834)
- the compound promotes the reaction [RORA protein binds to DCTD gene] (PMID 28238834)
- the compound promotes the reaction [RORA protein binds to DCTN1 gene] (PMID 28238834)
- the compound promotes the reaction [RORA protein binds to DCTN2 gene] (PMID 28238834)
- the compound promotes the reaction [RORA protein binds to DCTN4 gene] (PMID 28238834)
- the compound promotes the reaction [RORA protein binds to DCTPP1 gene] (PMID 28238834)
- the compound promotes the reaction [RORA protein binds to DCUN1D1 gene] (PMID 28238834)
- the compound promotes the reaction [RORA protein binds to DCUN1D2 gene] (PMID 28238834)
- the compound promotes the reaction [RORA protein binds to DCUN1D3 gene] (PMID 28238834)
- the compound promotes the reaction [RORA protein binds to DCUN1D4 gene] (PMID 28238834)
- the compound promotes the reaction [RORA protein binds to DCX gene] (PMID 28238834)
- the compound promotes the reaction [RORA protein binds to DDEFL1 gene] (PMID 28238834)
- the compound promotes the reaction [RORA protein binds to DDI1 gene] (PMID 28238834)
- the compound promotes the reaction [RORA protein binds to DDN gene] (PMID 28238834)
- the compound promotes the reaction [RORA protein binds to DDO gene] (PMID 28238834)
- the compound promotes the reaction [RORA protein binds to DDOST gene] (PMID 28238834)
- the compound promotes the reaction [RORA protein binds to DDR2 gene] (PMID 28238834)
- the compound promotes the reaction [RORA protein binds to DDX10 gene] (PMID 28238834)
- the compound promotes the reaction [RORA protein binds to DDX17 gene] (PMID 28238834)
- the compound promotes the reaction [RORA protein binds to DDX18 gene] (PMID 28238834)
- the compound promotes the reaction [RORA protein binds to DDX20 gene] (PMID 28238834)
- the compound promotes the reaction [RORA protein binds to DDX25 gene] (PMID 28238834)
- the compound promotes the reaction [RORA protein binds to DDX26B gene] (PMID 28238834)
- the compound promotes the reaction [RORA protein binds to DDX28 gene] (PMID 28238834)
- the compound promotes the reaction [RORA protein binds to DDX31 gene] (PMID 28238834)
- the compound promotes the reaction [RORA protein binds to DDX4 gene] (PMID 28238834)
- the compound promotes the reaction [RORA protein binds to DDX46 gene] (PMID 28238834)
- the compound promotes the reaction [RORA protein binds to DDX5 gene] (PMID 28238834)
- the compound promotes the reaction [RORA protein binds to DDX50 gene] (PMID 28238834)
- the compound promotes the reaction [RORA protein binds to DDX52 gene] (PMID 28238834)
- the compound promotes the reaction [RORA protein binds to DDX54 gene] (PMID 28238834)
- the compound promotes the reaction [RORA protein binds to DEAF1 gene] (PMID 28238834)
- the compound promotes the reaction [RORA protein binds to DEF6 gene] (PMID 28238834)
- the compound promotes the reaction [RORA protein binds to DEFA4 gene] (PMID 28238834)
- the compound promotes the reaction [RORA protein binds to DEFA6 gene] (PMID 28238834)
- the compound promotes the reaction [RORA protein binds to DEFB1 gene] (PMID 28238834)
- the compound promotes the reaction [RORA protein binds to DEFB103A gene] (PMID 28238834)
- the compound promotes the reaction [RORA protein binds to DEFB105A gene] (PMID 28238834)
- the compound promotes the reaction [RORA protein binds to DEFB107A gene] (PMID 28238834)
- the compound promotes the reaction [RORA protein binds to DEFB108B gene] (PMID 28238834)
- the compound promotes the reaction [RORA protein binds to DEFB109B gene] (PMID 28238834)
- the compound promotes the reaction [RORA protein binds to DEFB115 gene] (PMID 28238834)
- the compound promotes the reaction [RORA protein binds to DEFB116 gene] (PMID 28238834)
- the compound promotes the reaction [RORA protein binds to DEFB118 gene] (PMID 28238834)
- the compound promotes the reaction [RORA protein binds to DEFB121 gene] (PMID 28238834)
- the compound promotes the reaction [RORA protein binds to DEFB124 gene] (PMID 28238834)
- the compound promotes the reaction [RORA protein binds to DEFB125 gene] (PMID 28238834)
- the compound promotes the reaction [RORA protein binds to DEFB129 gene] (PMID 28238834)
- the compound promotes the reaction [RORA protein binds to DEFB130 gene] (PMID 28238834)
- the compound promotes the reaction [RORA protein binds to DEFB136 gene] (PMID 28238834)
- the compound promotes the reaction [RORA protein binds to DEFB4 gene] (PMID 28238834)
- the compound promotes the reaction [RORA protein binds to DELEC1 gene] (PMID 28238834)
- the compound promotes the reaction [RORA protein binds to DENND1A gene] (PMID 28238834)
- the compound promotes the reaction [RORA protein binds to DENND2C gene] (PMID 28238834)
- the compound promotes the reaction [RORA protein binds to DENND2D gene] (PMID 28238834)
- the compound promotes the reaction [RORA protein binds to DENND3 gene] (PMID 28238834)
- the compound promotes the reaction [RORA protein binds to DENND5A gene] (PMID 28238834)
- the compound promotes the reaction [RORA protein binds to DEPDC5 gene] (PMID 28238834)
- the compound promotes the reaction [RORA protein binds to DERL1 gene] (PMID 28238834)
- the compound promotes the reaction [RORA protein binds to DEUP1 gene] (PMID 28238834)
- the compound promotes the reaction [RORA protein binds to DFFA gene] (PMID 28238834)
- the compound promotes the reaction [RORA protein binds to DFNA5 gene] (PMID 28238834)
- the compound promotes the reaction [RORA protein binds to DGAT2 gene] (PMID 28238834)
- the compound promotes the reaction [RORA protein binds to DGCR8 gene] (PMID 28238834)
- the compound promotes the reaction [RORA protein binds to DGKA gene] (PMID 28238834)
- the compound promotes the reaction [RORA protein binds to DGKG gene] (PMID 28238834)
- the compound promotes the reaction [RORA protein binds to DGKI gene] (PMID 28238834)
- the compound promotes the reaction [RORA protein binds to DGKK gene] (PMID 28238834)
- the compound promotes the reaction [RORA protein binds to DGKZ gene] (PMID 28238834)
- the compound promotes the reaction [RORA protein binds to DHDDS gene] (PMID 28238834)
- the compound promotes the reaction [RORA protein binds to DHFR2 gene] (PMID 28238834)
- the compound promotes the reaction [RORA protein binds to DHFRP1 gene] (PMID 28238834)
- the compound promotes the reaction [RORA protein binds to DHRS4 gene] (PMID 28238834)
- the compound promotes the reaction [RORA protein binds to DHRS7 gene] (PMID 28238834)
- the compound promotes the reaction [RORA protein binds to DHTKD1 gene] (PMID 28238834)
- the compound promotes the reaction [RORA protein binds to DHX16 gene] (PMID 28238834)
- the compound promotes the reaction [RORA protein binds to DHX29 gene] (PMID 28238834)
- the compound promotes the reaction [RORA protein binds to DHX32 gene] (PMID 28238834)
- the compound promotes the reaction [RORA protein binds to DHX33 gene] (PMID 28238834)
- the compound promotes the reaction [RORA protein binds to DHX34 gene] (PMID 28238834)
- the compound promotes the reaction [RORA protein binds to DHX35 gene] (PMID 28238834)
- the compound promotes the reaction [RORA protein binds to DHX37 gene] (PMID 28238834)
- the compound promotes the reaction [RORA protein binds to DHX40 gene] (PMID 28238834)
- the compound promotes the reaction [RORA protein binds to DHX57 gene] (PMID 28238834)
- the compound promotes the reaction [RORA protein binds to DHX58 gene] (PMID 28238834)
- the compound promotes the reaction [RORA protein binds to DHX9 gene] (PMID 28238834)
- the compound promotes the reaction [RORA protein binds to DIAPH1 gene] (PMID 28238834)
- the compound promotes the reaction [RORA protein binds to DIAPH2 gene] (PMID 28238834)
- the compound promotes the reaction [RORA protein binds to DICER1 gene] (PMID 28238834)
- the compound promotes the reaction [RORA protein binds to DIDO1 gene] (PMID 28238834)
- the compound promotes the reaction [RORA protein binds to DIO1 gene] (PMID 28238834)
- the compound promotes the reaction [RORA protein binds to DIP2A gene] (PMID 28238834)
- the compound promotes the reaction [RORA protein binds to DIP2C gene] (PMID 28238834)
- the compound promotes the reaction [RORA protein binds to DIRAS2 gene] (PMID 28238834)
- the compound promotes the reaction [RORA protein binds to DIRAS3 gene] (PMID 28238834)
- the compound promotes the reaction [RORA protein binds to DIRC1 gene] (PMID 28238834)
- the compound promotes the reaction [RORA protein binds to DISP3 gene] (PMID 28238834)
- the compound promotes the reaction [RORA protein binds to DIXDC1 gene] (PMID 28238834)
- the compound promotes the reaction [RORA protein binds to DKC1 gene] (PMID 28238834)
- the compound promotes the reaction [RORA protein binds to DKK1 gene] (PMID 28238834)
- the compound promotes the reaction [RORA protein binds to DKK4 gene] (PMID 28238834)
- the compound promotes the reaction [RORA protein binds to DLEU1 gene] (PMID 28238834)
- the compound promotes the reaction [RORA protein binds to DLEU2 gene] (PMID 28238834)
- the compound promotes the reaction [RORA protein binds to DLEU7 gene] (PMID 28238834)
- the compound promotes the reaction [RORA protein binds to DLG2 gene] (PMID 28238834)
- the compound promotes the reaction [RORA protein binds to DLG3 gene] (PMID 28238834)
- the compound promotes the reaction [RORA protein binds to DLG4 gene] (PMID 28238834)
- the compound promotes the reaction [RORA protein binds to DLG5 gene] (PMID 28238834)
- the compound promotes the reaction [RORA protein binds to DLGAP1 gene] (PMID 28238834)
- the compound promotes the reaction [RORA protein binds to DLGAP2 gene] (PMID 28238834)
- the compound promotes the reaction [RORA protein binds to DLGAP3 gene] (PMID 28238834)
- the compound promotes the reaction [RORA protein binds to DLGAP4 gene] (PMID 28238834)
- the compound promotes the reaction [RORA protein binds to DLGAP5 gene] (PMID 28238834)
- the compound promotes the reaction [RORA protein binds to DLL3 gene] (PMID 28238834)
- the compound promotes the reaction [RORA protein binds to DLST gene] (PMID 28238834)
- the compound promotes the reaction [RORA protein binds to DLX1 gene] (PMID 28238834)
- the compound promotes the reaction [RORA protein binds to DLX3 gene] (PMID 28238834)
- the compound promotes the reaction [RORA protein binds to DLX4 gene] (PMID 28238834)
- the compound promotes the reaction [RORA protein binds to DLX5 gene] (PMID 28238834)
- the compound promotes the reaction [RORA protein binds to DMAP1 gene] (PMID 28238834)
- the compound promotes the reaction [RORA protein binds to DMBT1 gene] (PMID 28238834)
- the compound promotes the reaction [RORA protein binds to DMC1 gene] (PMID 28238834)
- the compound promotes the reaction [RORA protein binds to DMD gene] (PMID 28238834)
- the compound promotes the reaction [RORA protein binds to DMKN gene] (PMID 28238834)
- the compound promotes the reaction [RORA protein binds to DMP1 gene] (PMID 28238834)
- the compound promotes the reaction [RORA protein binds to DMRTA2 gene] (PMID 28238834)
- the compound promotes the reaction [RORA protein binds to DMTN gene] (PMID 28238834)
- the compound promotes the reaction [RORA protein binds to DNAH1 gene] (PMID 28238834)
- the compound promotes the reaction [RORA protein binds to DNAH12 gene] (PMID 28238834)
- the compound promotes the reaction [RORA protein binds to DNAH17 gene] (PMID 28238834)
- the compound promotes the reaction [RORA protein binds to DNAH2 gene] (PMID 28238834)
- the compound promotes the reaction [RORA protein binds to DNAH3 gene] (PMID 28238834)
- the compound promotes the reaction [RORA protein binds to DNAH7 gene] (PMID 28238834)
- the compound promotes the reaction [RORA protein binds to DNAH9 gene] (PMID 28238834)
- the compound promotes the reaction [RORA protein binds to DNAI2 gene] (PMID 28238834)
- the compound promotes the reaction [RORA protein binds to DNAI3 gene] (PMID 28238834)
- the compound promotes the reaction [RORA protein binds to DNAJA4 gene] (PMID 28238834)
- the compound promotes the reaction [RORA protein binds to DNAJB3 gene] (PMID 28238834)
- the compound promotes the reaction [RORA protein binds to DNAJB7 gene] (PMID 28238834)
- the compound promotes the reaction [RORA protein binds to DNAJC11 gene] (PMID 28238834)
- the compound promotes the reaction [RORA protein binds to DNAJC13 gene] (PMID 28238834)
- the compound promotes the reaction [RORA protein binds to DNAJC17 gene] (PMID 28238834)
- the compound promotes the reaction [RORA protein binds to DNAJC18 gene] (PMID 28238834)
- the compound promotes the reaction [RORA protein binds to DNAJC21 gene] (PMID 28238834)
- the compound promotes the reaction [RORA protein binds to DNAJC5 gene] (PMID 28238834)
- the compound promotes the reaction [RORA protein binds to DNAJC5B gene] (PMID 28238834)
- the compound promotes the reaction [RORA protein binds to DNAJC5G gene] (PMID 28238834)
- the compound promotes the reaction [RORA protein binds to DNALI1 gene] (PMID 28238834)
- the compound promotes the reaction [RORA protein binds to DNASE1 gene] (PMID 28238834)
- the compound promotes the reaction [RORA protein binds to DNASE1L3 gene] (PMID 28238834)
- the compound promotes the reaction [RORA protein binds to DNASE2B gene] (PMID 28238834)
- the compound promotes the reaction [RORA protein binds to DND1 gene] (PMID 28238834)
- the compound promotes the reaction [RORA protein binds to DNER gene] (PMID 28238834)
- the compound promotes the reaction [RORA protein binds to DNHD1 gene] (PMID 28238834)
- the compound promotes the reaction [RORA protein binds to DNM2 gene] (PMID 28238834)
- the compound promotes the reaction [RORA protein binds to DNMT3B gene] (PMID 28238834)
- the compound promotes the reaction [RORA protein binds to DNTT gene] (PMID 28238834)
- the compound promotes the reaction [RORA protein binds to DNTTIP2 gene] (PMID 28238834)
- the compound promotes the reaction [RORA protein binds to DOC1 gene] (PMID 28238834)
- the compound promotes the reaction [RORA protein binds to DOCK10 gene] (PMID 28238834)
- the compound promotes the reaction [RORA protein binds to DOCK11 gene] (PMID 28238834)
- the compound promotes the reaction [RORA protein binds to DOCK5 gene] (PMID 28238834)
- the compound promotes the reaction [RORA protein binds to DOCK7 gene] (PMID 28238834)
- the compound promotes the reaction [RORA protein binds to DOK1 gene] (PMID 28238834)
- the compound promotes the reaction [RORA protein binds to DOK3 gene] (PMID 28238834)
- the compound promotes the reaction [RORA protein binds to DOK5 gene] (PMID 28238834)
- the compound promotes the reaction [RORA protein binds to DOK6 gene] (PMID 28238834)
- the compound promotes the reaction [RORA protein binds to DOLK gene] (PMID 28238834)
- the compound promotes the reaction [RORA protein binds to DOPEY2 gene] (PMID 28238834)
- the compound promotes the reaction [RORA protein binds to DPAGT1 gene] (PMID 28238834)
- the compound promotes the reaction [RORA protein binds to DPEP2 gene] (PMID 28238834)
- the compound promotes the reaction [RORA protein binds to DPF1 gene] (PMID 28238834)
- the compound promotes the reaction [RORA protein binds to DPH5 gene] (PMID 28238834)
- the compound promotes the reaction [RORA protein binds to DPH6 gene] (PMID 28238834)
- the compound promotes the reaction [RORA protein binds to DPM2 gene] (PMID 28238834)
- the compound promotes the reaction [RORA protein binds to DPP10 gene] (PMID 28238834)
- the compound promotes the reaction [RORA protein binds to DPP4 gene] (PMID 28238834)
- the compound promotes the reaction [RORA protein binds to DPP6 gene] (PMID 28238834)
- the compound promotes the reaction [RORA protein binds to DPP8 gene] (PMID 28238834)
- the compound promotes the reaction [RORA protein binds to DPPA2 gene] (PMID 28238834)
- the compound promotes the reaction [RORA protein binds to DPT gene] (PMID 28238834)
- the compound promotes the reaction [RORA protein binds to DPY19L1 gene] (PMID 28238834)
- the compound promotes the reaction [RORA protein binds to DPY19L3 gene] (PMID 28238834)
- the compound promotes the reaction [RORA protein binds to DPY19L4 gene] (PMID 28238834)
- the compound promotes the reaction [RORA protein binds to DPYD gene] (PMID 28238834)
- the compound promotes the reaction [RORA protein binds to DPYS gene] (PMID 28238834)
- the compound promotes the reaction [RORA protein binds to DPYSL2 gene] (PMID 28238834)
- the compound promotes the reaction [RORA protein binds to DPYSL3 gene] (PMID 28238834)
- the compound promotes the reaction [RORA protein binds to DRC11 gene] (PMID 28238834)
- the compound promotes the reaction [RORA protein binds to DRD2 gene] (PMID 28238834)
- the compound promotes the reaction [RORA protein binds to DRD3 gene] (PMID 28238834)
- the compound promotes the reaction [RORA protein binds to DRP2 gene] (PMID 28238834)
- the compound promotes the reaction [RORA protein binds to DSCAM gene] (PMID 28238834)
- the compound promotes the reaction [RORA protein binds to DSCAML1 gene] (PMID 28238834)
- the compound promotes the reaction [RORA protein binds to DSCC1 gene] (PMID 28238834)
- the compound promotes the reaction [RORA protein binds to DSCR9 gene] (PMID 28238834)
- the compound promotes the reaction [RORA protein binds to DSE gene] (PMID 28238834)
- the compound promotes the reaction [RORA protein binds to DSG1 gene] (PMID 28238834)
- the compound promotes the reaction [RORA protein binds to DSG2 gene] (PMID 28238834)
- the compound promotes the reaction [RORA protein binds to DSP gene] (PMID 28238834)
- the compound promotes the reaction [RORA protein binds to DSPP gene] (PMID 28238834)
- the compound promotes the reaction [RORA protein binds to DST gene] (PMID 28238834)
- the compound promotes the reaction [RORA protein binds to DSTN gene] (PMID 28238834)
- the compound promotes the reaction [RORA protein binds to DTNB gene] (PMID 28238834)
- the compound promotes the reaction [RORA protein binds to DTWD2 gene] (PMID 28238834)
- the compound promotes the reaction [RORA protein binds to DTX1 gene] (PMID 28238834)
- the compound promotes the reaction [RORA protein binds to DTX3 gene] (PMID 28238834)
- the compound promotes the reaction [RORA protein binds to DUOXA1 gene] (PMID 28238834)
- the compound promotes the reaction [RORA protein binds to DUS2 gene] (PMID 28238834)
- the compound promotes the reaction [RORA protein binds to DUS4L gene] (PMID 28238834)
- the compound promotes the reaction [RORA protein binds to DUSP1 gene] (PMID 28238834)
- the compound promotes the reaction [RORA protein binds to DUSP10 gene] (PMID 28238834)
- the compound promotes the reaction [RORA protein binds to DUSP12 gene] (PMID 28238834)
- the compound promotes the reaction [RORA protein binds to DUSP15 gene] (PMID 28238834)
- the compound promotes the reaction [RORA protein binds to DUSP18 gene] (PMID 28238834)
- the compound promotes the reaction [RORA protein binds to DUSP19 gene] (PMID 28238834)
- the compound promotes the reaction [RORA protein binds to DUSP23 gene] (PMID 28238834)
- the compound promotes the reaction [RORA protein binds to DUSP3 gene] (PMID 28238834)
- the compound promotes the reaction [RORA protein binds to DUSP5 gene] (PMID 28238834)
- the compound promotes the reaction [RORA protein binds to DVL1 gene] (PMID 28238834)
- the compound promotes the reaction [RORA protein binds to DXO gene] (PMID 28238834)
- the compound promotes the reaction [RORA protein binds to DYM gene] (PMID 28238834)
- the compound promotes the reaction [RORA protein binds to DYNC1I1 gene] (PMID 28238834)
- the compound promotes the reaction [RORA protein binds to DYNC1I2 gene] (PMID 28238834)
- the compound promotes the reaction [RORA protein binds to DYNC1LI2 gene] (PMID 28238834)
- the compound promotes the reaction [RORA protein binds to DYNC2H1 gene] (PMID 28238834)
- the compound promotes the reaction [RORA protein binds to DYNC2LI1 gene] (PMID 28238834)
- the compound promotes the reaction [RORA protein binds to DYNLL1 gene] (PMID 28238834)
- the compound promotes the reaction [RORA protein binds to DYNLRB1 gene] (PMID 28238834)
- the compound promotes the reaction [RORA protein binds to DYNLRB2 gene] (PMID 28238834)
- the compound promotes the reaction [RORA protein binds to DYNLT2 gene] (PMID 28238834)
- the compound promotes the reaction [RORA protein binds to DYNLT3 gene] (PMID 28238834)
- the compound promotes the reaction [RORA protein binds to DYNLT5 gene] (PMID 28238834)
- the compound promotes the reaction [RORA protein binds to DYRK1A gene] (PMID 28238834)
- the compound promotes the reaction [RORA protein binds to DYRK2 gene] (PMID 28238834)
- the compound promotes the reaction [RORA protein binds to DYRK3 gene] (PMID 28238834)
- the compound promotes the reaction [RORA protein binds to DYRK4 gene] (PMID 28238834)
- the compound promotes the reaction [RORA protein binds to DYSF gene] (PMID 28238834)
- the compound promotes the reaction [RORA protein binds to DZIP1 gene] (PMID 28238834)
- the compound promotes the reaction [RORA protein binds to E2F5 gene] (PMID 28238834)
- the compound promotes the reaction [RORA protein binds to E2F7 gene] (PMID 28238834)
- the compound promotes the reaction [RORA protein binds to EBF2 gene] (PMID 28238834)
- the compound promotes the reaction [RORA protein binds to EBNA1BP2 gene] (PMID 28238834)
- the compound promotes the reaction [RORA protein binds to EBPL gene] (PMID 28238834)
- the compound promotes the reaction [RORA protein binds to ECE2 gene] (PMID 28238834)
- the compound promotes the reaction [RORA protein binds to ECEL1P2 gene] (PMID 28238834)
- the compound promotes the reaction [RORA protein binds to ECHDC1 gene] (PMID 28238834)
- the compound promotes the reaction [RORA protein binds to ECI2 gene] (PMID 28238834)
- the compound promotes the reaction [RORA protein binds to ECSIT gene] (PMID 28238834)
- the compound promotes the reaction [RORA protein binds to EDA2R gene] (PMID 28238834)
- the compound promotes the reaction [RORA protein binds to EDAR gene] (PMID 28238834)
- the compound promotes the reaction [RORA protein binds to EDC4 gene] (PMID 28238834)
- the compound promotes the reaction [RORA protein binds to EDDM3A gene] (PMID 28238834)
- the compound promotes the reaction [RORA protein binds to EDDM3B gene] (PMID 28238834)
- the compound promotes the reaction [RORA protein binds to EDEM1 gene] (PMID 28238834)
- the compound promotes the reaction [RORA protein binds to EDEM3 gene] (PMID 28238834)
- the compound promotes the reaction [RORA protein binds to EDNRB gene] (PMID 28238834)
- the compound promotes the reaction [RORA protein binds to EEF1A1 gene] (PMID 28238834)
- the compound promotes the reaction [RORA protein binds to EEF2 gene] (PMID 28238834)
- the compound promotes the reaction [RORA protein binds to EEFSEC gene] (PMID 28238834)
- the compound promotes the reaction [RORA protein binds to EEIG1 gene] (PMID 28238834)
- the compound promotes the reaction [RORA protein binds to EFCAB3 gene] (PMID 28238834)
- the compound promotes the reaction [RORA protein binds to EFEMP1 gene] (PMID 28238834)
- the compound promotes the reaction [RORA protein binds to EFEMP2 gene] (PMID 28238834)
- the compound promotes the reaction [RORA protein binds to EFHC1 gene] (PMID 28238834)
- the compound promotes the reaction [RORA protein binds to EFL1 gene] (PMID 28238834)
- the compound promotes the reaction [RORA protein binds to EFNA3 gene] (PMID 28238834)
- the compound promotes the reaction [RORA protein binds to EFNB1 gene] (PMID 28238834)
- the compound promotes the reaction [RORA protein binds to EFS gene] (PMID 28238834)
- the compound promotes the reaction [RORA protein binds to EFTUD2 gene] (PMID 28238834)
- the compound promotes the reaction [RORA protein binds to EGF gene] (PMID 28238834)
- the compound promotes the reaction [RORA protein binds to EGFL6 gene] (PMID 28238834)
- the compound promotes the reaction [RORA protein binds to EGFL8 gene] (PMID 28238834)
- the compound promotes the reaction [RORA protein binds to EGLN1 gene] (PMID 28238834)
- the compound promotes the reaction [RORA protein binds to EGLN2 gene] (PMID 28238834)
- the compound promotes the reaction [RORA protein binds to EGR4 gene] (PMID 28238834)
- the compound promotes the reaction [RORA protein binds to EHD1 gene] (PMID 28238834)
- the compound promotes the reaction [RORA protein binds to EHD2 gene] (PMID 28238834)
- the compound promotes the reaction [RORA protein binds to EHD3 gene] (PMID 28238834)
- the compound promotes the reaction [RORA protein binds to EHMT1 gene] (PMID 28238834)
- the compound promotes the reaction [RORA protein binds to EHMT2 gene] (PMID 28238834)
- the compound promotes the reaction [RORA protein binds to EIF1B gene] (PMID 28238834)
- the compound promotes the reaction [RORA protein binds to EIF2AK2 gene] (PMID 28238834)
- the compound promotes the reaction [RORA protein binds to EIF2AK3 gene] (PMID 28238834)
- the compound promotes the reaction [RORA protein binds to EIF2B1 gene] (PMID 28238834)
- the compound promotes the reaction [RORA protein binds to EIF2B4 gene] (PMID 28238834)
- the compound promotes the reaction [RORA protein binds to EIF3B gene] (PMID 28238834)
- the compound promotes the reaction [RORA protein binds to EIF3C gene] (PMID 28238834)
- the compound promotes the reaction [RORA protein binds to EIF3F gene] (PMID 28238834)
- the compound promotes the reaction [RORA protein binds to EIF3H gene] (PMID 28238834)
- the compound promotes the reaction [RORA protein binds to EIF3K gene] (PMID 28238834)
- the compound promotes the reaction [RORA protein binds to EIF4G2 gene] (PMID 28238834)
- the compound promotes the reaction [RORA protein binds to EIF5B gene] (PMID 28238834)
- the compound promotes the reaction [RORA protein binds to ELA3B gene] (PMID 28238834)
- the compound promotes the reaction [RORA protein binds to ELAVL2 gene] (PMID 28238834)
- the compound promotes the reaction [RORA protein binds to ELAVL3 gene] (PMID 28238834)
- the compound promotes the reaction [RORA protein binds to ELAVL4 gene] (PMID 28238834)
- the compound promotes the reaction [RORA protein binds to ELF1 gene] (PMID 28238834)
- the compound promotes the reaction [RORA protein binds to ELF2 gene] (PMID 28238834)
- the compound promotes the reaction [RORA protein binds to ELF5 gene] (PMID 28238834)
- the compound promotes the reaction [RORA protein binds to ELK1 gene] (PMID 28238834)
- the compound promotes the reaction [RORA protein binds to ELK4 gene] (PMID 28238834)

Compound: CGP 52608 (MeSH C092451)
